Organism: Homo sapiens
Source: CORUM
Cell line: HeLa cells; HEK 293 cells
Purification: coimmunoprecipitation; far western blotting; molecular sieving; fluorescence microscopy
Reference: PMID 11382755

Subunits (3):
- VPS16 (VPS16 core subunit of CORVET and HOPS complexes): Vacuolar protein sorting-associated protein 16 homolog
- VPS18 (VPS18 core subunit of CORVET and HOPS complexes): Vacuolar protein sorting-associated protein 18 homolog
- VPS11 (VPS11 core subunit of CORVET and HOPS complexes): Vacuolar protein sorting-associated protein 11 homolog

Complex: Class C VPS complex (VPS11, VPS16, VPS18)
Mammalian Class C Vps proteins are predominantly associated with late endosomes/lysosomes, mediate vesicle trafficking steps in the endosome/lysosome pathway and are suggested to play a role in SNARE complex assembly.
Functions: lysosome; endosome; vacuole; vesicle-mediated transport
